MNXR107730: R02798

Reaction: cholate (MNXM1371683) + H(+) (MNXM1) = 3alpha,12alpha-dihydroxy-5beta-chol-6-en-24-oic acid (MNXM5533) + H2O (WATER)
Mass and charge balanced.

The same reaction in each source database:
- KEGG R02798: Cholic acid <=> 3alpha,12alpha-Dihydroxy-5beta-chol-6-enoate + H2O
- ModelSEED rxn02016 (R02798): Cholate = H2O + 3alpha,12alpha-Dihydroxy-5beta-chol-6-enoate
